beta-crystallin
KEGG ortholog K23482
Symbol: CRYB

Diseases
- Cataract (H01202)

Functional classification
- KEGG Orthology (KO) > Not Included in Pathway or Brite > Unclassified: signaling and cellular processes > Structural proteins

Genes in model organisms
- Homo sapiens (human): CRYBA1, CRYBA2, CRYBA4, CRYBB1, CRYBB2, CRYBB3
- Mus musculus (house mouse): Cryba2, Cryba4, Crybb1, Crybb2, Crybb3
- Rattus norvegicus (rat): Crybb1, Crybb2, Cryba1, Cryba2, Cryba4, Crybb3
- Danio rerio (zebrafish): crybb1, cryba2a, cryba1a, cryba2b, cryba1b, cryba1l2, cryba1l1, cryba4, crybb2, crybb3, crybb1l1, crybb1l2, crybb1l3

Cross-references
- GO: 0005212

References
- Lampi KJ et al. Sequence analysis of betaA3, betaB3, and betaA4 crystallins completes the identification of the major proteins in young human lens. J Biol Chem 272:2268-75 (1997) PMID:8999933
- Hulsebos TJ et al. Identification of the human beta A2 crystallin gene (CRYBA2): localization of the gene on human chromosome 2 and of the homologous gene on mouse chromosome 1. Genomics 28:543-8 (1995) PMID:7490092
